# tweety chloride
Organism: Homo sapiens
Source: HGNC, functional category of intercellular communication
Parent category: ion channel

Members (3):
1. TTYH1, TTYH2, TTYH3